EC 2.1.1.141: jasmonate O-methyltransferase

Other names: jasmonic acid carboxyl methyltransferase
Class: Transferases (EC 2.-.-.-) > Transferring one-carbon groups (EC 2.1.-.-) > Methyltransferases (EC 2.1.1.-)
Reaction catalysed:
- jasmonate + S-adenosyl-L-methionine = methyl (-)-jasmonate + S-adenosyl-L-homocysteine
Rhea reactions: jasmonate + S-adenosyl-L-methionine = methyl (-)-jasmonate + S-adenosyl-L-homocysteine (RHEA:13349)
Comments:
- 9,10-Dihydrojasmonic acid is a poor substrate for the enzyme.
- The enzyme does not convert 12-oxo-phytodienoic acid (a precursor of jasmonic acid), salicylic acid, benzoic acid, linolenic acid or cinnamic acid into their corresponding methyl esters.
- Enzyme activity is inhibited by the presence of divalent cations, e.g., Ca(2+), Cu(2+), Mg(2+) and Zn(2+).
Cofactors recorded on its proteins: Mg(2+) (4)
Pathways recorded on its proteins:
- Lipid metabolism; oxylipin biosynthesis (4)

Swiss-Prot proteins (4 in 3 organisms):
- Arabidopsis thaliana (Mouse-ear cress): JMT (Q9AR07)
- Brassica rapa subsp. pekinensis (Chinese cabbage) (Brassica pekinensis): JMT (Q9SBK6)
- Theobroma cacao (Cacao) (Cocoa): TCM_034089 (A0A061FDP1), TCM_034091 (A0A061FBW2)
